MIR600 (Homo sapiens): relations recorded in Comparative Toxicogenomics Database

MIR600 is affected by Carbon [PMID 26068961]; benzo[a]pyrene [PMID 27901495]; sodium arsenite [PMID 34032870].